Organism: Saccharomyces cerevisiae S288C
EC: 6.3.4.6, 3.5.1.54
General function: Involved in carbon-nitrogen ligase activity, with glutamine as amido-N-donor
Specific function: Hydrolysis of urea to ammonia and CO(2)

Pathways:
Arginine and proline metabolism (ec00330)

Metabolites:
Urea; Ammonia; Adenosine triphosphate; urea-1-carboxylic acid; Carbonic acid; Ammonium; hydron; water; phosphate; Carbon dioxide; ADP

Gene Ontology:
Function: ligase activity; ligase activity, forming carbon-nitrogen bonds; carbon-nitrogen ligase activity, with glutamine as amido-N-donor; binding; nucleoside binding; purine nucleoside binding; adenyl nucleotide binding; adenyl ribonucleotide binding; ATP binding; vitamin binding; biotin binding; catalytic activity
Process: metabolic process

References:
PMID 1802034, PMID 7813418, PMID 8368014, PMID 14562106, PMID 17563356

Protein: Urea amidolyase (DUR1, YBR208C, UniProt P32528); also called Urea carboxylase, Allophanate hydrolase